Organism: Homo sapiens
Source: HGNC, functional category of intercellular communication
Parent category: receptor

Members (18):
GRIA1, GRIA2, GRIA3, GRIA4, GRID1, GRID2, GRIK1, GRIK2, GRIK3, GRIK4, GRIK5, GRIN1, GRIN2A, GRIN2B, GRIN2C, GRIN2D, GRIN3A, GRIN3B

Category: glutamate ionotropic